Target: G protein-coupled receptor kinase 5
Class: enzyme
Family: GRK4 subfamily
Genes: human GRK5; mouse Grk5; rat Grk5

Ligands:
- compound 1o [PMID: 24210504] (inhibitor, inhibition; pIC50 7.2; human; PMID 24210504)